MNXR195407: O16 anitgen (x4) ligase (periplasm)

Reaction: (O16 antigen)4-undecaprenyl diphosphate (MNXM1137686) + Core oligosaccharide lipid A (MNXM47647) = di-trans,octa-cis-undecaprenyl diphosphate (MNXM1364683) + (E. coli O16 antigen)4-core oligosaccharide-lipid A (MNXM1372382)
Not balanced or not checked.
Compounds:
- (O16 antigen)4-undecaprenyl diphosphate (MNXM1137686; metacycM:CPD0-2214), C191H310N4O107P2, charge -2, SMILES CC(=O)N[C@H]1[C@@H](OP(=O)([O-])OP(=O)([O-])OC/C=C(\C)CC/C=C(/C)CC/C=C(/C)CC/C=C(/C)CC/C=C(/C)CC/C=C(/C)CC/C=C(/C)CC/C=C(/C)CC/C=C(\C)CC/C=C(\C)CCC=C(C)C)O[C@H](CO[C@H]2O[C@H](CO)[C@@H](O)[C@H](O)[C@H]2O)[C@@H](O)[C@@H]1O[C@@H]1O[C@@H](C)[C@H](O)[C@@H](O[C@H]2O[C@H](CO[C@@H]3O[C@@H]([C@H](O)CO)[C@H](O)[C@H]3O[C@H]3O[C@H](CO[C@H]4O[C@H](CO)[C@@H](O)[C@H](O)[C@H]4O)[C@@H](O)[C@H](O[C@@H]4O[C@@H](C)[C@H](O)[C@@H](O[C@H]5O[C@H](CO[C@@H]6O[C@@H]([C@H](O)CO)[C@H](O)[C@H]6O[C@H]6O[C@H](CO[C@H]7O[C@H](CO)[C@@H](O)[C@H](O)[C@H]7O)[C@@H](O)[C@H](O[C@@H]7O[C@@H](C)[C@H](O)[C@@H](O[C@H]8O[C@H](CO[C@@H]9O[C@@H]([C@H](O)CO)[C@H](O)[C@H]9O[C@H]9O[C@H](CO[C@H]%10O[C@H](CO)[C@@H](O)[C@H](O)[C@H]%10O)[C@@H](O)[C@H](O[C@@H]%10O[C@@H](C)[C@H](O)[C@@H](O[C@H]%11O[C@H](CO[C@@H]%12O[C@@H]([C@H](O)CO)[C@H](O)[C@H]%12O)[C@@H](O)[C@H](O)[C@H]%11O)[C@H]%10OC(C)=O)[C@H]9NC(C)=O)[C@@H](O)[C@H](O)[C@H]8O)[C@H]7OC(C)=O)[C@H]6NC(C)=O)[C@@H](O)[C@H](O)[C@H]5O)[C@H]4OC(C)=O)[C@H]3NC(C)=O)[C@@H](O)[C@H](O)[C@H]2O)[C@H]1OC(C)=O
- Core oligosaccharide lipid A (MNXM47647; biggM:colipa), C176H307N2O100P4, charge -7, SMILES CCCCCCCCCCCCCC(=O)OC(CCCCCCCCCCC)CC(=O)OC1C(NC(=O)CC(CCCCCCCCCCC)OC(=O)CCCCCCCCCCC)C(OCC2OC(OP(=O)([O-])O)C(NC(=O)CC(O)CCCCCCCCCCC)C(OC(=O)CC(O)CCCCCCCCCCC)C2O)OC(COC2(C(=O)[O-])CC(OC3(C(=O)[O-])CC(OC4(C(=O)[O-])CC(O)C(O)C(C(O)CO)O4)C(OC4OC(C)C(O)C(O)C4O)C(C(O)CO)O3)C(OC3OC(C(O)CO)C(OP(=O)([O-])O)C(OC4OC(C(O)COC5OC(C(O)CO)C(O)C(O)C5O)C(OP(=O)([O-])O)C(OC5OC(COC6OC(CO)C(O)C(O)C6O)C(O)C(OC6OC(CO)C(O)C(O)C6OC6OC(COC7OC(C(O)CO)C(O)C(O)C7O)C(O)C(O)C6O)C5O)C4O)C3O)C(C(O)CO)O2)C1OP(=O)([O-])O
- di-trans,octa-cis-undecaprenyl diphosphate (MNXM1364683; chebi:58405), C55H89O7P2, charge -3, SMILES CC(C)=CCC/C(C)=C/CC/C(C)=C/CC/C(C)=C\CC/C(C)=C\CC/C(C)=C\CC/C(C)=C\CC/C(C)=C\CC/C(C)=C\CC/C(C)=C\CC/C(C)=C\COP(=O)([O-])OP(=O)([O-])[O-]
- (E. coli O16 antigen)4-core oligosaccharide-lipid A (MNXM1372382; metacycM:CPD0-2249), C298H502N6O189P4, charge -10, SMILES CCCCCCCCCCCCCC(=O)O[C@H](CCCCCCCCCCC)CC(=O)O[C@@H]1[C@@H](NC(=O)C[C@@H](CCCCCCCCCCC)OC(=O)CCCCCCCCCCC)[C@H](OC[C@H]2O[C@H](OP(=O)([O-])[O-])[C@H](NC(=O)C[C@H](O)CCCCCCCCCCC)[C@@H](OC(=O)C[C@H](O)CCCCCCCCCCC)[C@@H]2O)O[C@H](CO[C@]2(C(=O)[O-])C[C@@H](O[C@]3(C(=O)[O-])C[C@@H](O)[C@@H](O)[C@@H]([C@H](O)CO)O3)[C@@H](O[C@H]3O[C@H]([C@@H](O)CO)[C@@H](OP(=O)([O-])[O-])[C@H](O[C@@H]4O[C@H]([C@H](O)CO[C@H]5O[C@H]([C@@H](O)CO)[C@@H](O)[C@H](O)[C@@H]5O)[C@@H](OP(=O)([O-])[O-])[C@H](O[C@H]5O[C@H](CO[C@H]6O[C@H](CO)[C@H](O)[C@H](O)[C@H]6O)[C@@H](O)[C@H](O[C@H]6O[C@H](CO)[C@@H](O)[C@H](O)[C@H]6O[C@H]6O[C@H](CO[C@H]7OC([C@@H](O)CO[C@H]8O[C@@H](CO[C@@H]9O[C@@H](CO)[C@H](O)[C@@H](O)[C@@H]9O)[C@H](O)[C@@H](O[C@H]9O[C@H](C)[C@@H](O)[C@H](O[C@@H]%10O[C@@H](CO[C@H]%11O[C@H]([C@@H](O)CO)[C@@H](O)[C@@H]%11O[C@@H]%11O[C@@H](CO[C@@H]%12O[C@@H](CO)[C@H](O)[C@@H](O)[C@@H]%12O)[C@H](O)[C@@H](O[C@H]%12O[C@H](C)[C@@H](O)[C@H](O[C@@H]%13O[C@@H](CO[C@H]%14O[C@H]([C@@H](O)CO)[C@@H](O)[C@@H]%14O[C@@H]%14O[C@@H](CO[C@@H]%15O[C@@H](CO)[C@H](O)[C@@H](O)[C@@H]%15O)[C@H](O)[C@@H](O[C@H]%15O[C@H](C)[C@@H](O)[C@H](O[C@@H]%16O[C@@H](CO[C@H]%17O[C@H]([C@@H](O)CO)[C@@H](O)[C@@H]%17O[C@@H]%17O[C@@H](CO[C@@H]%18O[C@@H](CO)[C@H](O)[C@@H](O)[C@@H]%18O)[C@H](O)[C@@H](O[C@H]%18O[C@H](C)[C@@H](O)[C@H](O[C@@H]%19O[C@@H](CO[C@H]%20O[C@H]([C@@H](O)CO)[C@@H](O)[C@@H]%20O)[C@H](O)[C@@H](O)[C@@H]%19O)[C@@H]%18OC(C)=O)[C@@H]%17NC(C)=O)[C@H](O)[C@@H](O)[C@@H]%16O)[C@@H]%15OC(C)=O)[C@@H]%14NC(C)=O)[C@H](O)[C@@H](O)[C@@H]%13O)[C@@H]%12OC(C)=O)[C@@H]%11NC(C)=O)[C@H](O)[C@@H](O)[C@@H]%10O)[C@@H]9OC(C)=O)[C@@H]8NC(C)=O)[C@@H](O)[C@H](O)[C@@H]7O)[C@H](O)[C@H](O)[C@H]6O)[C@H]5O)[C@@H]4O)[C@@H]3O)[C@@H]([C@H](O)CO)O2)[C@H]1OP(=O)([O-])[O-]

The same reaction in each source database:
- ModelSEED rxn09021 (O16 anitgen (x4) ligase (periplasm); O16 anitgen (x4) ligase; O16A4Lpp): core oligosaccharide lipid A + (O16 antigen)x4 undecaprenyl diphosphate = Bactoprenyl diphosphate + (O16 antigen)x4 core oligosaccharide lipid A
